Pathway figure: Daily Lifestyle and Cutaneous Malignancies
Paper: Daily Lifestyle and Cutaneous Malignancies. Yu Sawada, et al. Int J Mol Sci. 2021 May;22(10):5227. PMC8156459, F1
Automatic matches of the figure's words to Mus musculus gene names (unchecked): Braf, ras, ap, Apk

Caption: The mechanisms of development of melanoma. In BRAF wild type melanoma, RAS is one of the non-BRAF oncogenes activated in melanoma and promotes cellular functions in melanoma, including the promotion of cell growth and apoptosis. They activate downstream signaling pathways MEK/ERK, MAPK, and the PI3K/AKT pathways. In the BRAF mutation melanoma, BRAFV600 mutations activate the downstream pathway of MAPK and exert the development and progression of melanoma.
